Disease: Lowry-Wood syndrome
KEGG disease H02871
Category: Congenital malformation

Lowry Wood syndrome (LWS) is a rare autosomal recessive syndrome characterized by multiple epiphyseal dysplasia without spinal involvement and accompanied by microcephaly and intellectual disability. It has been reported that mutations in RNU4ATAC cause this syndrome. RNU4ATAC encodes small nuclear RNA U4atac, a component of the minor spliceosome that is required for the correct excision of the U12-dependent class of introns.

## Genes
* RNU4ATAC (RNA, U4atac small nuclear)

## Classification
* Human diseases in ICD-11 classification > 20 Developmental anomalies > Multiple developmental anomalies or syndromes > LD24  Syndromes with skeletal anomalies as a major feature

## Cross-references
* ICD-11: LD24.6Y
* MeSH: C537038
* OMIM: 226960

## References
* Hankenson LG et al. Epiphyseal dysplasia with coxa vara, microcephaly, and normal intelligence in sibs: expanded spectrum of Lowry-Wood syndrome? Am J Med Genet 33:336-40 (1989) PMID:2801767
* Farach LS et al. The expanding phenotype of RNU4ATAC pathogenic variants to Lowry Wood syndrome. Am J Med Genet A 176:465-469 (2018) doi:10.1002/ajmg.a.38581
